Gpsm3 (MGI:MGI:2146785)
GO-CAM causal activity model. Organism: Mus musculus.

Annotated activities:
- Gpsm3 acts causally upstream of or within positive regulation of leukocyte chemotaxis [mutant phenotype: PMID 23280397]
- Gpsm3 acts causally upstream of or within positive regulation of inflammatory response [mutant phenotype: PMID 23280397]
- Gpsm3 acts causally upstream of or within positive regulation of cytokine production involved in inflammatory response [mutant phenotype: PMID 23280397]
Other statements:
- Gpsm3 (located in plasma membrane) [direct assay: PMID 23280397]